MNXR192390: Tetradecanoyl-CoA:(acceptor) 2,3-oxidoreductase

Reaction: (2E)-tetradecenoyl-CoA (MNXM1104173) + FADH2 (MNXM1105762) + 2 H(+) (MNXM1) = tetradecanoyl-CoA (MNXM1104283) + FAD (MNXM1364149)
Mass and charge balanced.
EC numbers: 1.3.3.6 (acyl-CoA oxidase); 1.3.8.7 (medium-chain acyl-CoA dehydrogenase); 1.3.8.8 (long-chain-acyl-CoA dehydrogenase); 1.3.8.9 (very-long-chain acyl-CoA dehydrogenase); 1.3.99.-; 1.3.99.13 (Transferred entry: 1.3.8.8); 1.3.99.3 (Transferred entry: 1.3.8.7, 1.3.8.8 and 1.3.8.9)

The same reaction in each source database:
- BiGG ACOA140OR (Tetradecanoyl-CoA:(acceptor) 2,3-oxidoreductase): Trans-Tetradec-2-enoyl-CoA + Flavin adenine dinucleotide reduced = Tetradecanoyl-CoA (n-C14:0CoA) + Flavin adenine dinucleotide oxidized
- BiGG ACOAD6f (Acyl-CoA dehydrogenase (tetradecanoyl-CoA)): Flavin adenine dinucleotide reduced + Trans-Tetradec-2-enoyl-CoA = Flavin adenine dinucleotide oxidized + Tetradecanoyl-CoA (n-C14:0CoA)
- BiGG ACOADH140_m (Acyl-CoA dehydrogenase (14:0)): Flavin adenine dinucleotide reduced + Trans-Tetradec-2-enoyl-CoA = Flavin adenine dinucleotide oxidized + Tetradecanoyl-CoA (n-C14:0CoA)
- BiGG HMR_3128 (Medium-Chain Acyl Coenzyme A Dehydrogenase): Flavin adenine dinucleotide reduced + (2E)-Tetradecenoyl Coenzyme A = Flavin adenine dinucleotide oxidized + Tetradecanoyl-CoA (n-C14:0CoA)
- KEGG R03990 (tetradecanoyl-CoA:electron-transfer flavoprotein 2,3-oxidoreductase): Tetradecanoyl-CoA + FAD <=> trans-Tetradec-2-enoyl-CoA + FADH2
- Rhea 28358: tetradecanoyl-CoA + FAD + H(+) = (2E)-tetradecenoyl-CoA + FADH2
- SABIO-RK 3725: FAD + Myristoyl-CoA = FADH2 + trans-Tetradec-2-enoyl-CoA
- ModelSEED rxn02803 (Tetradecanoyl-CoA:(acceptor) 2,3-oxidoreductase; R03990; R_Tetradecanoyl_CoA_acceptor__2_3_oxidoreductase; acyl-CoA dehydrogenase (tetradecanoyl-CoA); tetradecanoyl-CoA:electron-transfer flavoprotein 2,3-oxidoreductase): FAD + Myristoyl-CoA = FADH2 + (2E)-Tetradecenoyl-CoA
- ModelSEED rxn31444 (R_Tetradecanoyl_CoA__acceptor__2_3_oxidoreductase; R_R03990_x; R_Tetradecanoyl_CoA_acceptor__2_3_oxidoreductase; Tetradecanoyl-CoA:(acceptor) 2,3-oxidoreductase; acyl-CoA dehydrogenase (tetradecanoyl-CoA); tetradecanoyl-CoA:electron-transfer flavoprotein 2,3-oxidoreductase): FAD + Myristoyl-CoA = FADH2 + (2E)-Tetradecenoyl-CoA
- VMH ACOAD6f: Flavin adenine dinucleotide oxidized + Tetradecanoyl-CoA (n-C14:0CoA) => Flavin adenine dinucleotide reduced + trans-Tetradec-2-enoyl-CoA
- VMH HMR_3128: Flavin adenine dinucleotide oxidized + Tetradecanoyl-CoA (n-C14:0CoA) => Flavin adenine dinucleotide reduced + trans-tetradec-2-enoyl-CoA(4-)
